# ArsR family transcriptional regulator, cadmium/lead-responsive transcriptional repressor
KEGG ortholog K21885
Symbol: cmtR

Genes in model organisms
Mycobacterium tuberculosis H37Rv: cmtR
